MNXR143070: Starch n=1200 repeat units (300 repeat units amylose, 900 repeat units amylopectin, corresponds to potatoe starch) exchange

Reaction: Starch n=1200 repeat units (300 repeat units amylose, 900 repeat units amylopectin, corresponds to potatoe starch) (MNXM148510) [side 1] = Starch n=1200 repeat units (300 repeat units amylose, 900 repeat units amylopectin, corresponds to potatoe starch) (MNXM148510) [side 2]
Mass and charge balanced. Transport between compartments.

The same reaction in each source database:
- BiGG EX_starch1200_e (Starch n=1200 repeat units (300 repeat units amylose, 900 repeat units amylopectin, corresponds to potatoe starch) exchange): Starch n=1200 repeat units (300 repeat units amylose, 900 repeat units amylopectin, corresponds to potatoe starch) [model boundary] = Starch n=1200 repeat units (300 repeat units amylose, 900 repeat units amylopectin, corresponds to potatoe starch) [extracellular]
